Fuentealb2016 - Genome-scale metabolic reconstruction (iPF215) of Piscirickettsia salmonis LF-89 (BioModels MODEL1610250000): glicerolipidos
Organism: Piscirickettsia salmonis
12 reactions and 6 genes.

reaction | equation | compartment | EC | gene rule | PMID
rxn09210_c0: Phosphatidylserine syntase (n-C18:0) | L-Serine + CDP-1,2-dioctadecanoylglycerol -> H+ (cpd00067_c0_c) + CMP + phosphatidylserine dioctadecanoyl | cytoplasm | 2.7.8.8 | 0000000.0.peg.725 | -
rxn09202_c0: Phosphatidylserine decarboxylase (n-C18:0) | 2 H+ (cpd00067_c0_c) + phosphatidylserine dioctadecanoyl -> CO2 (cpd00011_c0_c) + phosphatidylethanolamine dioctadecanoyl | cytoplasm | 4.1.1.65 | 0000000.0.peg.773 | -
rxn10202_c0: palmitoyl-glycerol-3-phosphate O-acyltransferase | Glycerol-3-phosphate (cpd00080_c0_c) + Palmitoyl-CoA -> 1-hexadecanoyl-sn-glycerol 3-phosphate + CoA | cytoplasm | 2.3.1.15 | 0000000.0.peg.359 and 0000000.0.peg.505 | -
rxn10211_c0: palmitoyl-1-acylglycerol-3-phosphate O-acyltransferase | 1-hexadecanoyl-sn-glycerol 3-phosphate + Palmitoyl-CoA -> 1,2-dihexadecanoyl-sn-glycerol 3-phosphate + CoA | cytoplasm | 2.3.1.51 | 0000000.0.peg.631 | -
rxn08547_c0: glycerol-3-phosphate acyltransferase (C14:0) | Glycerol-3-phosphate (cpd00080_c0_c) + Myristoyl-ACP -> ACP + 1-tetradecanoyl-sn-glycerol 3-phosphate | cytoplasm | 2.3.1.15 | 0000000.0.peg.359 and 0000000.0.peg.505 | -
rxn08084_c0: 1-tetradecanoyl-sn-glycerol 3-phosphate O-acyltransferase (n-C14:0) | Myristoyl-ACP + 1-tetradecanoyl-sn-glycerol 3-phosphate -> ACP + 1,2-ditetradecanoyl-sn-glycerol 3-phosphate | cytoplasm | 2.3.1.51 | 0000000.0.peg.631 | -
rxn10212_c0: myristoyl-1-acylglycerol-3-phosphate O-acyltransferase | 1-tetradecanoyl-sn-glycerol 3-phosphate + Myristoyl-CoA -> 1,2-ditetradecanoyl-sn-glycerol 3-phosphate + CoA | cytoplasm | 2.3.1.51 | 0000000.0.peg.631 | -
rxn10204_c0: stearoyl-glycerol-3-phosphate O-acyltransferase | Glycerol-3-phosphate (cpd00080_c0_c) + strcoa -> 1-octadecanoyl-sn-glycerol 3-phosphate + CoA | cytoplasm | 2.3.1.15 | 0000000.0.peg.359 and 0000000.0.peg.505 | -
rxn10213_c0: stearoyl-1-acylglycerol-3-phosphate O-acyltransferase | 1-octadecanoyl-sn-glycerol 3-phosphate + strcoa -> 1,2-dioctadecanoyl-sn-glycerol 3-phosphate + CoA | cytoplasm | 2.3.1.51 | 0000000.0.peg.631 | -
rxn08557_c0: glycerol-3-phosphate dehydrogenase (menaquinone-8) | Glycerol-3-phosphate (cpd00080_c0_c) + Menaquinone 8 -> Glycerone-phosphate + Menaquinol 8 | cytoplasm | 1.1.99.5 | 0000000.0.peg.1124 | -
rxn10203_c0: myristoyl-glycerol-3-phosphate O-acyltransferase | Glycerol-3-phosphate (cpd00080_c0_c) + Myristoyl-CoA -> 1-tetradecanoyl-sn-glycerol 3-phosphate + CoA | cytoplasm | 2.3.1.15 | 0000000.0.peg.359 and 0000000.0.peg.505 | -
rxn08558_c0: glycerol-3-phosphate dehydrogenase (demethylmenaquinone-8) | Glycerol-3-phosphate (cpd00080_c0_c) + 2-Demethylmenaquinone 8 -> 2-Demethylmenaquinol 8 + Glycerone-phosphate | cytoplasm | 1.1.5.3, 1.1.99.5 | 0000000.0.peg.1124 | -